MNXR186575: reaction in the MetaNetX namespace

Reaction: aldehydo-D-mannose [side 1] + H(+) [side 2] + N(pros)-phospho-L-histidine residue [side 2] = Protein-Histidines [side 2] + aldehydo-D-mannose 6-phosphate [side 2]
Mass and charge balanced. Transport between compartments.

The same reaction in each source database:
- ModelSEED rxn45911: MANNOSE [outside] + PTSH-PHOSPHORYLATED [inside] = Protein-Histidines [inside] + Mannose-6-phosphate [inside]
